MNXR157911: Geranyl-diphosphate:isopentenyl-diphosphate transtransferase (adding 5 isopentenyl units)

Reaction: All-trans-Nonaprenyl diphosphate + 5 diphosphate = (2E,6E,10E)-geranylgeranyl diphosphate + 5 isopentenyl diphosphate
Not balanced or not checked.
Compounds:
- All-trans-Nonaprenyl diphosphate (MNXM1093442; biggM:npdp)
- diphosphate (MNXM11; chebi:33019), HO7P2, charge -3, SMILES [H]OP(=O)([O-])OP(=O)([O-])[O-]
- (2E,6E,10E)-geranylgeranyl diphosphate (MNXM728266; chebi:58756), C20H33O7P2, charge -3, SMILES CC(C)=CCC/C(C)=C/CC/C(C)=C/CC/C(C)=C/COP(=O)([O-])OP(=O)([O-])[O-]
- isopentenyl diphosphate (MNXM83; chebi:128769), C5H9O7P2, charge -3, SMILES C=C(C)CCOP(=O)([O-])OP(=O)([O-])[O-]

The same reaction in each source database:
- BiGG GRDPTT5 (Geranyl-diphosphate:isopentenyl-diphosphate transtransferase (adding 5 isopentenyl units)): 5 Diphosphate + All-trans-Nonaprenyl diphosphate = H+ + 5 Isopentenyl diphosphate + Geranylgeranyl diphosphate C20H33O7P2
